perfluorohexanesulfonic acid
Bos taurus, Comparative Toxicogenomics Database, MeSH C471071

Perfluorohexanesulfonic acid results in decreased expression of mRNA:
- CCR7, CENPBD1P, CLDN22, FAP, LHX8, LRRTM2, SETX, TMCO5A, ZNF568, ZPLD1 (PMID 35219833)

Perfluorohexanesulfonic acid results in increased expression of mRNA:
- DST, MYO7B, NR4A1, TRIM63 (PMID 35219833)

Perfluorohexanesulfonic acid binds to protein:
- ALB (PMID 34450368)

Effects on cell and tissue processes:
- [perfluorohexanesulfonic acid affects embryo development] which results in decreased blastocyst development, in Oocytes (PMID 35219833)
- perfluorohexanesulfonic acid results in decreased blastocyst development, in Oocytes (PMID 35219833)
- perfluorohexanesulfonic acid affects embryo development, in Oocytes (PMID 35219833)
- [perfluorohexanesulfonic acid affects oocyte maturation] which affects embryo development, in Oocytes (PMID 35219833)
- perfluorohexanesulfonic acid affects oocyte maturation, in Oocytes (PMID 35219833)
